# glutamate-putrescine ligase (Gamma-glutamylputrescine synthetase, puuA, UniProt P78061)

Organism: Escherichia coli K-12
EC: 6.3.1.11
Copies in the complex: 12

## Function
Involved in glutamate-ammonia ligase activity. Involved in the breakdown of putrescine via the biosynthesis of gamma-L-glutamylputrescine.

## Reactions catalysed
Putrescine + L-Glutamic acid + Adenosine triphosphate => γ-glutamyl-L-putrescine + Adenosine diphosphate + Hydrogen Ion + Phosphate